BTN2A1: pathway-derived functional interactions
Reactome functional interaction network. Organism: Homo sapiens.

BTN2A1 is functionally linked, without direction, to [same complex, shared input] CD209.